Automatic matches of the figure's words to Homo sapiens gene names (unchecked): IL12A, IL12B, IL18, IL37, IL23A, IL4, IL13, IRF6, TLR1, TLR2, TLR3, TLR4, TLR5, TLR6, TLR7, TLR8, TLR9, TLR10, STAT6, IL10, FOSL1, ANGPT1, ANGPT2, ANGPT4, AREG, BDNF, CSF1, EFNA1, EFNA2, EFNA3, EFNA4, EFNA5, EGF, EREG, FGF1, FGF10, FGF16, FGF17, FGF18, FGF19, FGF2, FGF20, FGF21, FGF22, FGF23, FGF3, FGF4, FGF5, FGF6, FGF7, FGF8, FGF9, FLT3LG, HGF, IGF1, IGF2, INS, KITLG, NGF, NTF3, NTF4, PDGFA, PDGFB, PDGFC, PDGFD, PGF, TGFA, VEGFA, VEGFB, VEGFC, VEGFD

Caption: Mφs polarization mechanisms and types. Mφs adopt a proinflammatory M1 phenotype or anti-inflammatory M2 phenotype. (1) Under the action of the JAK-STAT pathway, STAT1 dimerizes and reacts with interferon (IFN)-γ to induce M1-associated genes, such as TNF-α and IL-12. Lipopolysaccharide (LPS) also induces M1-associated genes by forming the IFN-stimulated gene factor 3 (ISGF3) complex. (2) IL-4, IL-13, and STAT6 are associated with M2 Mφ polarization. STAT6 mediates IL-4a signaling and regulates M2-associated genes, such as IL-10 and TGF-β; (3) the M2 phenotype can differentiate into M2a, M2b, M2c, and M2d under the induction of related genes.
Paper: Regulatory Mechanism of lncRNAs in M1/M2 Macrophages Polarization in the Diseases of Different Etiology. Ping Jiang, et al. Front Immunol. 2022;13:835932. PMC8822266, F1
Pathway figure: Regulatory Mechanism of lncRNAs in M1/M2 Macrophages Polarization in the Diseases of Different Etiology
